Exchange in Lactococcus lactis (part 3 of 3)
Subsystem of Flahaut2013 - Genome-scale metabolic model of L.lactis (MG1363) (BioModels MODEL1310300000), a genome-scale metabolic model of Lactococcus lactis. It holds 479 reactions and 339 genes.

237. phosphoribosylpyrophosphate synthetase (PRPPS), EC 2.7.6.1
   ATP + alpha D Ribose 5 phosphate ⇌ AMP + H + 5 Phospho alpha D ribose 1 diphosphate  (cytoplasm)
   Genes: llmg_1743 or llmg_2046

238. adenine phosphoribosyltransferase (ADPT), EC 2.4.2.7, 2.4.2.8
   Adenine + 5 Phospho alpha D ribose 1 diphosphate → AMP + Diphosphate  (cytoplasm)
   Genes: llmg_0607

239. ATP phosphoribosyltransferase (ATPPRT), EC 2.4.2.17
   ATP + 5 Phospho alpha D ribose 1 diphosphate → Diphosphate + 1 5 Phosphoribosyl ATP  (cytoplasm)
   Genes: llmg_1296

240. phosphoribosyl ATP pyrophosphatase (PRATPP), EC 3.6.1.31
   H2O + 1 5 Phosphoribosyl ATP → H + Diphosphate + 1 5 Phosphoribosyl AMP  (cytoplasm)
   Genes: llmg_1289

241. phosphoribosyl AMP cyclohydrolase (PRAMPC), EC 3.5.4.19
   H2O + H + 1 5 Phosphoribosyl AMP → 1 5 Phosphoribosyl 5 5 phosphoribosylamino methylideneaminoimidazole 4 carboxamide  (cytoplasm)
   Genes: llmg_1289

242. 1 5 phosphoribosyl 5 5 phosphoribosylamino methylideneamino imidazole 4 carboxamide isomerase (PRMICI), EC 5.3.1.16
   1 5 Phosphoribosyl 5 5 phosphoribosylamino methylideneaminoimidazole 4 carboxamide ⇌ 5 5 phospho 1 deoxyribulos 1 ylamino methylideneamino 1 5 phosphoribosyl imidazole 4 carboxamide  (cytoplasm)
   Genes: llmg_1291

243. guanine phosphoribosyltransferase (GUAPRT), EC 2.4.2.22, 2.4.2.7, 2.4.2.8
   Guanine + 5 Phospho alpha D ribose 1 diphosphate → GMP + Diphosphate  (cytoplasm)
   Genes: llmg_0993 or llmg_0020

244. hypoxanthine phosphoribosyltransferase Hypoxanthine (HXPRT), EC 2.4.2.8
   Hypoxanthine + 5 Phospho alpha D ribose 1 diphosphate → IMP + Diphosphate  (cytoplasm)
   Genes: llmg_0993 or llmg_0020

245. NAPRTase (NAPRT), EC 2.4.2.11
   H + Nicotinate + 5 Phospho alpha D ribose 1 diphosphate → Nicotinate D ribonucleotide + Diphosphate  (cytoplasm)
   Genes: llmg_1472

246. nicotinate nucleotide adenylyltransferase (NNAT)
   ATP + H + Nicotinate D ribonucleotide → Deamino_NAD + Diphosphate  (cytoplasm)
   Genes: llmg_0236 or llmg_1473

247. orotate phosphoribosyltransferase (ORPT), EC 2.4.2.10
   Orotidine 5 phosphate + Diphosphate ⇌ Orotate + 5 Phospho alpha D ribose 1 diphosphate  (cytoplasm)
   Genes: llmg_1509

248. dihydoorotic acid dehydrogenase (DHORD1)
   S Dihydroorotate + O2 ⇌ Hydrogen_peroxide + Orotate  (cytoplasm)
   Genes: (llmg_1105 and llmg_1106) or llmg_0952

249. glutathione peroxidase (GSHPO)
   2 Reduced_glutathione + Hydrogen_peroxide → Oxidized_glutathione + 2 H2O  (cytoplasm)
   Genes: llmg_1088 Closed in the default model.

250. NADH peroxidase (NPR)
   Hydrogen_peroxide + H + Nicotinamide adenine dinucleotide reduced → 2 H2O + NAD+  (cytoplasm)
   Genes: llmg_0408 Closed in the default model.

251. dihydoorotic acid dehydrogenase NAD (DHORD6)
   S Dihydroorotate + NAD+ ⇌ H + Nicotinamide adenine dinucleotide reduced + Orotate  (cytoplasm)
   Genes: llmg_1105 and llmg_1106 Closed in the default model.

252. uracil phosphoribosyltransferase (UPPRT), EC 2.4.2.9
   5 Phospho alpha D ribose 1 diphosphate + Uracil → Diphosphate + UMP  (cytoplasm)
   Genes: llmg_2176

253. xanthine phosphoribosyltransferase (XPPT), EC 2.4.2.22, 2.4.2.8
   5 Phospho alpha D ribose 1 diphosphate + Xanthine → Diphosphate + Xanthosine 5 phosphate  (cytoplasm)
   Genes: llmg_1346

254. pyrimidine nucleoside phosphorylase cytosine (PYNP1), EC 2.4.2.2
   Cytosine + alpha D Ribose 1 phosphate → Cytidine + Phosphate  (cytoplasm)
   Genes: llmg_1060

255. cytidine deaminase (CYTD), EC 3.5.4.5
   Cytidine + H2O + H → Ammonium + Uridine  (cytoplasm)
   Genes: llmg_1063

256. uridine kinase ATPUridine (URIK1), EC 2.7.1.213, 2.7.1.48
   ATP + Uridine → ADP + H + UMP  (cytoplasm)
   Genes: llmg_0762

257. uridine kinase GTPUridine (URIK2), EC 2.7.1.48
   GTP + Uridine → GDP + H + UMP  (cytoplasm)
   Genes: llmg_0762

258. uridine kinase ITPUridine (URIK3), EC 2.7.1.48
   ITP + Uridine → H + IDP + UMP  (cytoplasm)
   Genes: llmg_0762

259. cytidine kinase ATP (CYTDK1), EC 2.7.1.213, 2.7.1.48
   ATP + Cytidine → ADP + CMP + H  (cytoplasm)
   Genes: llmg_0762

260. cytidine kinase GTP (CYTDK2), EC 2.7.1.213, 2.7.1.48
   Cytidine + GTP → CMP + GDP + H  (cytoplasm)
   Genes: llmg_0762

261. cytidine kinase ITP (CYTDK3)
   Cytidine + ITP → CMP + H + IDP  (cytoplasm)
   Genes: llmg_0762

262. pyrimidine nucleoside phosphorylase cytosine (PYNP1r)
   Cytosine + alpha D Ribose 1 phosphate ⇌ Cytidine + Phosphate  (cytoplasm)
   Genes: llmg_1060

263. pyrimidine nucleoside phosphorylase pyrimidine nucleoside (PYNP4)
   Phosphate + Pyrimidine_nucleoside ⇌ Pyrimidine + alpha D Ribose 1 phosphate  (cytoplasm)
   Genes: llmg_1060

264. CTP synthase NH3 (CTPS1_1)
   ATP + Ammonium + UTP → ADP + CTP + 2 H + Phosphate  (cytoplasm)
   Genes: llmg_0467

265. cystathionine g lyase (CYSTGL), EC 4.4.1.1
   L_Cystathionine + H2O → 2_Oxobutanoate + L_Cysteine + Ammonium  (cytoplasm)
   Genes: llmg_1776

266. L cysteine transport in via proton symport (CYSt2)
   L_Cysteine [extracellular] + H [extracellular] → L_Cysteine [cytoplasm] + H [cytoplasm]

267. deoxyadenosine kinase (DADNK), EC 2.7.1.145, 2.7.1.74, 2.7.1.76
   ATP + Deoxyadenosine → ADP + dAMP + H  (cytoplasm)
   Genes: llmg_1333 or llmg_0480

268. deoxycytidine deaminase (DCYTD), EC 3.5.4.5
   Deoxycytidine + H2O + H → Deoxyuridine + Ammonium  (cytoplasm)
   Genes: llmg_1063

269. deoxyguanosine kinase (DGNSK), EC 2.7.1.113, 2.7.1.145, 2.7.1.74
   ATP + Deoxyguanosine → ADP + dGMP + H  (cytoplasm)
   Genes: llmg_0480 or llmg_1333

270. dihydroxy acid dehydratase 2 3 dihydroxy 3 methylbutanoate (DHAD1), EC 4.2.1.9
   R 2 3 Dihydroxy 3 methylbutanoate → 3 Methyl 2 oxobutanoate + H2O  (cytoplasm)
   Genes: llmg_1280

271. deoxyinosine kinase (DINSK)
   ATP + Deoxyinosine → ADP + dIMP  (cytoplasm)
   Genes: llmg_0480

272. DNA synthesis LLA specific (DNAS_LLA)
   1.37 ATP + 0.32 dATP + 0.18 dCTP + 0.18 dGTP + 0.32 dTTP + 1.37 H2O → 0.01 DNA composition lactis specific + 1.37 ADP + 1.37 H + 1.37 Phosphate + Diphosphate  (cytoplasm)

273. dephospho CoA kinase (DPCOAK), EC 2.7.1.24
   ATP + Dephospho_CoA → ADP + Coenzyme_A + H  (cytoplasm)
   Genes: llmg_0630

274. Deoxyribokinase (DRBK), EC 2.7.1.15
   ATP + Deoxyribose → 2 Deoxy D ribose 5 phosphate + ADP + H  (cytoplasm)
   Genes: llmg_0785

275. formylmethionine deformylase (FMETDF), EC 3.5.1.31
   N Formyl L methionine + H2O → Formate + L_Methionine  (cytoplasm)
   Genes: llmg_0532

276. glutamate 5 semialdehyde dehydrogenase (G5SD), EC 1.2.1.41
   L Glutamate 5 phosphate + H + Nicotinamide adenine dinucleotide phosphate reduced → L Glutamate 5 semialdehyde + NADP+ + Phosphate  (cytoplasm)
   Genes: llmg_0886

277. L glutamate 5 semialdehyde dehydratase spontaneous (G5SADs)
   L Glutamate 5 semialdehyde ⇌ 1 Pyrroline 5 carboxylate + H2O + H  (cytoplasm)

278. pyrroline 5 carboxylate reductase (P5CR), EC 1.5.1.2
   1 Pyrroline 5 carboxylate + 2 H + Nicotinamide adenine dinucleotide phosphate reduced → NADP+ + L_Proline  (cytoplasm)
   Genes: llmg_2077

279. aldose 1 epimerase (GALM)
   D_Galactose ⇌ alpha D galactose  (cytoplasm)
   Genes: llmg_2236

280. galactokinase (GALK2)
   alpha D galactose + ATP → ADP + alpha D Galactose 1 phosphate + H  (cytoplasm)
   Genes: llmg_2235

281. galactose 1 phosphate uridylyltransferase (GALT), EC 2.7.7.10, 2.7.7.64
   alpha D Galactose 1 phosphate + H + UTP ⇌ Diphosphate + UDPgalactose  (cytoplasm)
   Genes: llmg_2234

282. gluconokinase (GNK), EC 2.7.1.12
   ATP + D_Gluconate → 6 Phospho D gluconate + ADP + H  (cytoplasm)
   Genes: llmg_2468

283. phosphogluconate dehydrogenase (PGDH)
   6 Phospho D gluconate + NADP+ → CO2 + Nicotinamide adenine dinucleotide phosphate reduced + D Ribulose 5 phosphate  (cytoplasm)
   Genes: llmg_2469 or llmg_0586

284. 3 4 Dihydroxy 2 butanone 4 phosphate (DB4PS), EC 4.1.99.12
   D Ribulose 5 phosphate → 3 4 dihydroxy 2 butanone 4 phosphate + Formate + H  (cytoplasm)
   Genes: llmg_1530

285. riboflavin synthase (RBFSa), EC 2.5.1.78, 2.5.1.9
   4 1 D Ribitylamino 5 aminouracil + 3 4 dihydroxy 2 butanone 4 phosphate → 6 7 Dimethyl 8 1 D ribityl lumazine + 2 H2O + Phosphate  (cytoplasm)
   Genes: llmg_1531

286. riboflavin synthase (RBFSb), EC 2.5.1.9
   2 6 7 Dimethyl 8 1 D ribityl lumazine → 4 1 D Ribitylamino 5 aminouracil + Riboflavin  (cytoplasm)
   Genes: llmg_1529

287. flavin reductase (FLVR), EC 1.5.1.30, 1.5.1.41
   H + Nicotinamide adenine dinucleotide phosphate reduced + Riboflavin → NADP+ + Reduced_riboflavin  (cytoplasm)
   Genes: llmg_0559

288. riboflavin kinase (RBFK), EC 2.7.1.26
   ATP + Riboflavin → ADP + flavin_mononucleotide + H  (cytoplasm)
   Genes: llmg_1430

289. FMN adenylyltransferase (FMNAT), EC 2.7.7.2
   ATP + flavin_mononucleotide + H → FAD + Diphosphate  (cytoplasm)
   Genes: llmg_1430

290. ribulose 5 phosphate 3 epimerase (RPE), EC 5.1.3.1
   D Ribulose 5 phosphate ⇌ D Xylulose 5 phosphate  (cytoplasm)
   Genes: llmg_0957 or llmg_2190

291. Glycerophosphodiester phosphodiesterase sn Glycero 3 phosphocholine (GPDDA1), EC 3.1.4.2, 3.1.4.46
   sn Glycero 3 phosphocholine + H2O → Choline + sn Glycerol 3 phosphate + H  (cytoplasm)
   Genes: llmg_2272 or llmg_0076

292. Glycerophosphodiester phosphodiesterase Glycerophosphoethanolamine (GPDDA2), EC 3.1.4.2, 3.1.4.46
   sn Glycero 3 phosphoethanolamine + H2O → Ethanolamine + sn Glycerol 3 phosphate + H  (cytoplasm)
   Genes: llmg_2272 or llmg_0076

293. Glycerophosphodiester phosphodiesterase Glycerophosphoserine (GPDDA3), EC 3.1.4.46
   Glycerophosphoserine + H2O → sn Glycerol 3 phosphate + H + L_Serine  (cytoplasm)
   Genes: llmg_2272 or llmg_0076

294. Glycerophosphodiester phosphodiesterase Glycerophosphoglycerol (GPDDA4), EC 3.1.4.46
   Glycerophosphoglycerol + H2O → sn Glycerol 3 phosphate + Glycerol + H  (cytoplasm)
   Genes: llmg_2272 or llmg_0076

295. Glycerophosphodiester phosphodiesterase Glycerophosphoinositol (GPDDA5), EC 3.1.4.44
   sn Glycero 3 phospho 1 inositol + H2O → sn Glycerol 3 phosphate + H + myo_Inositol  (cytoplasm)
   Genes: llmg_2272 or llmg_0076

296. GTP cyclohydrolase II (GTPCII)
   GTP + 3 H2O → 2 5 Diamino 6 hydroxy 4 5 phosphoribosylamino pyrimidine + Formate + 2 H + Diphosphate  (cytoplasm)
   Genes: llmg_1530

297. diaminohydroxyphosphoribosylaminopyrimidine deaminase (DHPPDA_1)
   2 5 Diamino 6 hydroxy 4 5 phosphoribosylamino pyrimidine + H2O + H → 5 Amino 6 5 phosphoribosylamino uracil + Ammonium  (cytoplasm)
   Genes: llmg_1532

298. 5 amino 6 5 phosphoribosylamino uracil reductase (APRAUR), EC 1.1.1.193
   5 Amino 6 5 phosphoribosylamino uracil + H + Nicotinamide adenine dinucleotide phosphate reduced → 5 Amino 6 5 phosphoribitylamino uracil + NADP+  (cytoplasm)
   Genes: llmg_1532

299. GTP diphosphokinase (GTPDPK), EC 2.7.6.5
   ATP + GTP → AMP + Guanosine 3 diphosphate 5 triphosphate + H  (cytoplasm)
   Genes: llmg_0382 or llmg_0113

300. glucuronate isomerase D glucuronate (GUI1), EC 5.3.1.12
   D_Glucuronate ⇌ D_Fructuronate  (cytoplasm)
   Genes: llmg_0862

301. Mannonate oxidoreductase (MANAO), EC 1.1.1.57
   D_Mannonate + NAD+ ⇌ D_Fructuronate + H + Nicotinamide adenine dinucleotide reduced  (cytoplasm)
   Genes: llmg_0858

302. glucuronate isomerase D galacturonate (GUI2), EC 5.3.1.12
   D_Galacturonate ⇌ D_Tagaturonate  (cytoplasm)
   Genes: llmg_0862

303. carbonate dehydratase HCO3 equilibration reaction (HCO3E), EC 4.2.1.1
   CO2 + H2O ⇌ H + Bicarbonate  (cytoplasm)

304. homocysteine S methyltransferase (HCYSMT), EC 2.1.1, 2.1.1.10
   S Adenosyl L methionine + L_Homocysteine → S Adenosyl L homocysteine + H + L_Methionine  (cytoplasm)
   Genes: llmg_1681

305. 3 hydroxyisobutyrate dehydrogenase (HIBD)
   3 Hydroxy 2 methylpropanoate + NAD+ → 2 Methyl 3 oxopropanoate + H + Nicotinamide adenine dinucleotide reduced  (cytoplasm)
   Genes: llmg_2494

306. homoserine dehydrogenase NADPH (HSDy), EC 1.1.1.3
   L_Homoserine + NADP+ ⇌ L Aspartate 4 semialdehyde + H + Nicotinamide adenine dinucleotide phosphate reduced  (cytoplasm)
   Genes: llmg_1332

307. homoserine kinase (HSK), EC 2.7.1.39
   ATP + L_Homoserine → ADP + H + O Phospho L homoserine  (cytoplasm)
   Genes: llmg_1331

308. homoserine O succinyltransferase (HSST), EC 2.3.1.46
   L_Homoserine + Succinyl_CoA → Coenzyme_A + O Succinyl L homoserine  (cytoplasm)
   Genes: llmg_2182

309. L isoleucine transport in via proton symport (ILEt2)
   H [extracellular] + L_Isoleucine [extracellular] → H [cytoplasm] + L_Isoleucine [cytoplasm] Closed in the default model.

310. isopentenyl diphosphate D isomerase (IPDDI), EC 5.3.3.2
   Isopentenyl_diphosphate ⇌ Dimethylallyl_diphosphate  (cytoplasm)
   Genes: llmg_0428

311. 3 isopropylmalate dehydratase (IPPMIa), EC 4.2.1.33
   3 Carboxy 2 hydroxy 4 methylpentanoate ⇌ 2_Isopropylmaleate + H2O  (cytoplasm)
   Genes: llmg_1282 and llmg_1284

312. 2 isopropylmalate hydratase (IPPMIb), EC 4.2.1.33
   2_Isopropylmaleate + H2O ⇌ 3 Carboxy 3 hydroxy 4 methylpentanoate  (cytoplasm)
   Genes: llmg_1282 and llmg_1284

313. L leucine transport in via proton symport (LEUt2)
   H [extracellular] + L_Leucine [extracellular] → H [cytoplasm] + L_Leucine [cytoplasm] Closed in the default model.

314. malolactic enzyme (MALLAC)
   H + L_Malate → CO2 + L_Lactate  (cytoplasm)
   Genes: llmg_1638

315. maltose transport via ABC system (MALTabc), EC 3.6.3.19
   ATP [cytoplasm] + H2O [cytoplasm] + Maltose [extracellular] → ADP [cytoplasm] + H [cytoplasm] + Maltose [cytoplasm] + Phosphate [cytoplasm]
   Genes: llmg_0737 and llmg_0738 and llmg_0739

316. Amylomaltase maltotriose (AMALT1), EC 2.4.1.25
   Maltose + Maltotriose → D_Glucose + Maltotetraose  (cytoplasm)
   Genes: llmg_1875

317. hexokinase D glucoseATP (HEX1), EC 2.7.1.1, 2.7.1.2
   ATP + D_Glucose → ADP + D Glucose 6 phosphate + H  (cytoplasm)
   Genes: llmg_2299

318. glucose 6 phosphate dehydrogenase (G6PDHy)
   D Glucose 6 phosphate + NADP+ ⇌ 6 phospho D glucono 1 5 lactone + H + Nicotinamide adenine dinucleotide phosphate reduced  (cytoplasm)
   Genes: llmg_2499

319. 6 phosphogluconolactonase (PGL), EC 3.1.1.31
   6 phospho D glucono 1 5 lactone + H2O → 6 Phospho D gluconate + H  (cytoplasm)
   Genes: llmg_2431

320. Glucose 6 phosphate isomerase (G6PI), EC 5.1.3.15, 5.3.1.9
   D Glucose 6 phosphate ⇌ beta D glucose 6 phosphate  (cytoplasm)
   Genes: llmg_2448

321. b phosphoglucomutase (PGMT_B), EC 5.4.2.6
   beta D glucose 6 phosphate ⇌ beta D Glucose 1 phosphate  (cytoplasm)
   Genes: llmg_0456

322. maltose phosphorylase (MALP)
   Maltose + Phosphate ⇌ beta D Glucose 1 phosphate + D_Glucose  (cytoplasm)
   Genes: llmg_0745 or llmg_0455

323. xylose isomerase (XYLI2), EC 5.3.1.5
   D_Glucose ⇌ D_Fructose  (cytoplasm)
   Genes: llmg_1002

324. fructokinase (FRUK)
   ATP + D_Fructose → ADP + D Fructose 6 phosphate + H  (cytoplasm)
   Genes: llmg_1006

325. phosphoglucomutase (PGMT), EC 5.4.2.2, 5.4.2.5, 5.4.2.8
   D Glucose 1 phosphate ⇌ D Glucose 6 phosphate  (cytoplasm)
   Genes: llmg_0451

326. Amylomaltase maltotetraose (AMALT2), EC 2.4.1.25
   Maltose + Maltotetraose → D_Glucose + Maltopentaose  (cytoplasm)
   Genes: llmg_1875

327. Amylomaltase maltopentaose (AMALT3), EC 2.4.1.25
   Maltose + Maltopentaose → D_Glucose + Maltohexaose  (cytoplasm)
   Genes: llmg_1875

328. Amylomaltase maltohexaose (AMALT4), EC 2.4.1.25
   Maltose + Maltohexaose → D_Glucose + Maltoheptaose  (cytoplasm)
   Genes: llmg_1875

329. alpha glucosidase (MALT), EC 3.2.1.20
   H2O + Maltose → 2 D_Glucose  (cytoplasm)
   Genes: llmg_0744

330. methionine synthase (METS), EC 2.1.1.13
   5_Methyltetrahydrofolate + L_Homocysteine → H + L_Methionine + 5 6 7 8 Tetrahydrofolate  (cytoplasm)

331. L methionine transport via ABC system (METabc)
   ATP [cytoplasm] + H2O [cytoplasm] + L_Methionine [extracellular] → ADP [cytoplasm] + H [cytoplasm] + L_Methionine [cytoplasm] + Phosphate [cytoplasm]
   Genes: (llmg_0342 and llmg_0341 and llmg_0338) or (llmg_0342 and llmg_0341 and llmg_0336) or (llmg_0342 and llmg_0341 and llmg_0335) or (llmg_0342 and llmg_0341 and llmg_0340)

332. myo inositol 1 phosphatase (MI1PP), EC 3.1.3.25
   H2O + 1D myo Inositol 1 phosphate → myo_Inositol + Phosphate  (cytoplasm)
   Genes: llmg_0516

333. NAD kinase (NADK), EC 2.7.1.23
   ATP + NAD+ → ADP + H + NADP+  (cytoplasm)
   Genes: llmg_0383

334. NAD nucleosidase (NADN), EC 3.2.2.5, 3.2.2.6, 3.5.1.-
   H2O + NAD+ → ADPribose + H + Nicotinamide  (cytoplasm)

335. ADPribose diphosphatase (ADPRDP), EC 3.6.1.13
   ADPribose + H2O → AMP + 2 H + alpha D Ribose 5 phosphate  (cytoplasm)
   Genes: llmg_2075 or llmg_2149

336. nicotinamidase reversible (NNAMr)
   H2O + Nicotinamide ⇌ Nicotinate + Ammonium  (cytoplasm)
   Genes: llmg_0277

337. NMN permease (NMNP)
   NMN [extracellular] → NMN [cytoplasm]
   Genes: llmg_1719

338. nicotinamide nucleotide adenylyltransferase (NMNAT), EC 2.7.7.1, 2.7.7.18
   ATP + H + NMN → NAD+ + Diphosphate  (cytoplasm)
   Genes: llmg_0236 or llmg_1473

339. NADH oxidase H2O2 forming (NOX1)
   H + Nicotinamide adenine dinucleotide reduced + O2 → Hydrogen_peroxide + NAD+  (cytoplasm)
   Genes: llmg_1770 or llmg_0408

340. NADH oxidase H2O forming (NOX2)
   2 H + 2 Nicotinamide adenine dinucleotide reduced + O2 → 2 H2O + 2 NAD+  (cytoplasm)
   Genes: llmg_0408 or llmg_1770 Closed in the default model.

341. orotidine 5 phosphate decarboxylase (OMPDC), EC 4.1.1.23
   H + Orotidine 5 phosphate → CO2 + UMP  (cytoplasm)
   Genes: llmg_1107

342. Phosphofructokinase (PFK_2), EC 2.7.1.11, 2.7.1.144, 2.7.1.56
   ATP + D Tagatose 6 phosphate → ADP + H + D Tagatose 1 6 biphosphate  (cytoplasm)
   Genes: llmg_1569

343. phosphoglycerate dehydrogenase (PGCD), EC 1.1.1.95
   3 Phospho D glycerate + NAD+ → 3_Phosphohydroxypyruvate + H + Nicotinamide adenine dinucleotide reduced  (cytoplasm)
   Genes: llmg_0566 or llmg_2242

344. 6 phospho beta glucosidase (PGGH)
   6 Phospho beta D glucosyl 1 4 D glucose + H2O → D Glucose 6 phosphate + D_Glucose  (cytoplasm)
   Genes: llmg_0441 or llmg_1738

345. phosphomethylpyrimidine kinase (PMPK), EC 2.7.4.7
   4 Amino 2 methyl 5 phosphomethylpyrimidine + ATP → 2 Methyl 4 amino 5 hydroxymethylpyrimidine diphosphate + ADP  (cytoplasm)
   Genes: llmg_0463 or llmg_1217

346. thiamine phosphate diphosphorylase (TMPPP), EC 2.5.1.3
   2 Methyl 4 amino 5 hydroxymethylpyrimidine diphosphate + 4 Methyl 5 2 phosphoethyl thiazole + H → Diphosphate + Thiamin_monophosphate  (cytoplasm)
   Genes: llmg_1218

347. thiamine phosphate kinase (TMPKr)
   ATP + Thiamin_monophosphate ⇌ ADP + Thiamine_diphosphate  (cytoplasm)

348. Pantothenate reversible transport via proton symport (PNTOt2)
   H [extracellular] + R Pantothenate [extracellular] ⇌ H [cytoplasm] + R Pantothenate [cytoplasm]

349. inorganic diphosphatase (PPA), EC 3.6.1.1
   H2O + Diphosphate → H + 2 Phosphate  (cytoplasm)
   Genes: llmg_1996

350. diphosphate transport in via ABC system (PPIabc)
   ATP [cytoplasm] + H2O [cytoplasm] + Diphosphate [extracellular] → ADP [cytoplasm] + H [cytoplasm] + Phosphate [cytoplasm] + Diphosphate [cytoplasm]
   Genes: llmg_1896 and llmg_1897 and llmg_1898 and llmg_1899 and llmg_1900 and llmg_1901

351. prephenate dehydrogenase (PPND), EC 1.3.1.12
   NAD+ + Prephenate → 3 4 Hydroxyphenyl pyruvate + CO2 + Nicotinamide adenine dinucleotide reduced  (cytoplasm)
   Genes: llmg_1927

352. prephenate dehydratase (PPNDH), EC 4.2.1.51, 4.2.1.91
   H + Prephenate → CO2 + H2O + Phenylpyruvate  (cytoplasm)
   Genes: llmg_1924

353. prenyl transferase (PREN)
   Farnesyl_diphosphate + 4 Isopentenyl_diphosphate → all trans Heptaprenyl diphosphate + 4 Diphosphate  (cytoplasm)
   Genes: llmg_0196

354. 3 phosphoshikimate 1 carboxyvinyltransferase (PSCVT), EC 2.5.1.19
   Phosphoenolpyruvate + Shikimate 5 phosphate ⇌ 5 O 1 Carboxyvinyl 3 phosphoshikimate + Phosphate  (cytoplasm)
   Genes: llmg_1926

355. chorismate synthase (CHORS), EC 4.2.3.5
   5 O 1 Carboxyvinyl 3 phosphoshikimate → Chorismate + Phosphate  (cytoplasm)
   Genes: llmg_1934

356. isochorismate synthase (ICHORS), EC 5.4.4.2
   Chorismate ⇌ Isochorismate  (cytoplasm)
   Genes: llmg_1828

357. Salicin 6 phosphate glucohydrolase (S6PG), EC 3.2.1.86
   H2O + Salicin 6 phosphate → 2 Hydroxymethyl phenol + D Glucose 6 phosphate  (cytoplasm)
   Genes: llmg_0441

358. superoxide dismutase (SOD)
   2 H + 2 Superoxide → Hydrogen_peroxide + O2  (cytoplasm)
   Genes: llmg_0429

359. sucrose 6 phosphate hydrolase (SUC6PH)
   H2O + Sucrose 6 phosphate → Phosphate + Sucrose  (cytoplasm)

360. alpha glucoside glucohydrolase (SUCH)
   H2O + Sucrose → D_Fructose + D_Glucose  (cytoplasm)
   Genes: llmg_0744

361. thymidine kinase GTPThymidine (TMDK2)
   GTP + Thymidine → dTMP + GDP + H  (cytoplasm)
   Genes: llmg_0555

362. thymidine phosphorylase (TMDPP), EC 2.4.2.2, 2.4.2.4
   Phosphate + Thymidine ⇌ 2 Deoxy D ribose 1 phosphate + Thymine  (cytoplasm)
   Genes: llmg_1060

363. thioredoxin reductase NADPH (TRDR), EC 1.6.4.5, 1.8.1.9
   H + Nicotinamide adenine dinucleotide phosphate reduced + Oxidized_thioredoxin → NADP+ + Reduced_thioredoxin  (cytoplasm)
   Genes: llmg_1588 or llmg_0776

364. trehalose 6 phosphate hydrolase (TRE6PH), EC 3.2.1.122, 3.2.1.93
   H2O + alpha alpha Trehalose 6 phosphate → D Glucose 6 phosphate + D_Glucose  (cytoplasm)
   Genes: llmg_0741

365. Undecaprenyl diphosphate synthase (UDCPDPS), EC 2.5.1, 2.5.1.31, 2.5.1.
   Farnesyl_diphosphate + 8 Isopentenyl_diphosphate → 8 Diphosphate + Undecaprenyl_diphosphate  (cytoplasm)
   Genes: llmg_1110 and llmg_2415

366. undecaprenol kinase (UDCPK)
   ATP + Undecaprenol → ADP + H + Undecaprenyl_phosphate  (cytoplasm)
   Genes: llmg_2476

367. L valine transport in via proton symport (VALt2)
   H [extracellular] + L_Valine [extracellular] → H [cytoplasm] + L_Valine [cytoplasm] Closed in the default model.

368. xylose isomerase (XYLI1), EC 5.3.1.5
   D_Xylose ⇌ D_Xylulose  (cytoplasm)
   Genes: llmg_1002

369. zinc transport in via ABC system (ZN2abc2)
   ATP [cytoplasm] + H2O [cytoplasm] + Zinc [extracellular] → ADP [cytoplasm] + H [cytoplasm] + Phosphate [cytoplasm] + Zinc [cytoplasm]
   Genes: llmg_2398 and llmg_2399 and llmg_2400

370. UTP glucose 1 phosphate uridylyltransferase (GALU)
   D Glucose 1 phosphate + H + UTP ⇌ Diphosphate + UDPglucose  (cytoplasm)
   Genes: llmg_1113

371. UDPglucose 6 dehydrogenase (UDPGD), EC 1.1.1.22
   H2O + 2 NAD+ + UDPglucose ⇌ 3 H + 2 Nicotinamide adenine dinucleotide reduced + UDP D glucuronate  (cytoplasm)
   Genes: llmg_1616

372. glycogen phosphorylase (GLCP)
   Glycogen + Phosphate → D Glucose 1 phosphate  (cytoplasm)
   Genes: llmg_1869 and llmg_1871

373. glucose 1 phosphate adenylyltransferase (GLGC), EC 2.7.7.27
   ATP + D Glucose 1 phosphate + H → ADPglucose + Diphosphate  (cytoplasm)
   Genes: llmg_1874 and llmg_1873

374. glycogen synthase ADPGlc (GLCS1), EC 2.4.1.21
   ADPglucose → ADP + Glycogen + H  (cytoplasm)
   Genes: llmg_1872 and llmg_0158

Boundary reactions, extracellular, leaves the system: 2 Aminoethyl phosphonate; 2 hydroxy 3 methyl butanoate; 2 hydroxy 3 methyl pentanoate; L 2 hydroxyisocaproate; 2 methyl butanoic acid; 2_Methylbutanal; 2 methylpropanoic acid; 3 methylbutanoic acid; 3_methylbutanal; 4_Aminobutanoate; Acetate; Acetaldehyde; N Acetyl D galactosamine; N Acetyl D glucosamine; N Acetyl D mannosamine; R Acetoin; 2_Oxoglutarate; D_Alanine; L_Asparagine; R R 2 3 Butanediol; Benzaldehyde; cellobiose; Methanethiol; Choline; Citrate; Dihydroxyacetone; Diacetyl; Deoxyribose; Ethanol; Folate; Formate; D_Fructose; D_Galactose; Galactitol; Glycolaldehyde; D_Gluconate; L_Glutamine; Glycine_betaine; sn Glycerol 3 phosphate; Glycerol; Hydrogen_sulfide; Hypoxanthine; L_Lactate; Lactose; L_Malate; Maltose; D_Mannose; D_Methionine; D_Mannitol; NMN; O2; L_Ornithine; Phenylacetaldehyde; Phenylethyl_alcohol; Diphosphate; L_Proline; Putrescine; Pyruvate; D_Ribose; D_Sorbitol; D_Serine; Sulfate; Spermidine; Succinate; Sucrose; Trehalose; L_Tyrosine.

Boundary reactions, extracellular, both ways: 4_Aminobenzoate; Adenine; L_Aspartate; CO2; Fe2; Fe3; Guanine; H2O; H; Inosine; Mn2; Nicotinate; Ammonium; Orotate; L_Phenylalanine; Phosphate; R Pantothenate; Riboflavin; Thiamin; Thymidine; Uracil; Xanthine; Zinc.

Boundary reactions, extracellular, enters the system: L_Alanine; L_Arginine; L_Cysteine; D_Glucose; L_Glutamate; Glycine; L_Histidine; L_Isoleucine; L_Leucine; L_Lysine; L_Methionine; L_Serine; L_Threonine; L_Valine.

Boundary reactions, extracellular, closed by default: L_Tryptophan.